EC 2.7.1.89: thiamine kinase

Class: Transferases (EC 2.-.-.-) > Transferring phosphorus-containing groups (EC 2.7.-.-) > Phosphotransferases with an alcohol group as acceptor (EC 2.7.1.-)
Reaction catalysed:
- thiamine + ATP = thiamine phosphate + ADP + H(+)
Rhea reactions: thiamine + ATP = thiamine phosphate + ADP + H(+) (RHEA:12012)
Pathways recorded on its proteins:
- Cofactor biosynthesis; thiamine diphosphate biosynthesis; thiamine phosphate from thiamine (36)

Swiss-Prot proteins (36 in 36 organisms):
- Escherichia coli (strain ATCC 8739 / DSM 1576 / NBRC 3972 / NCIMB 8545 / WDCM 00012 / Crooks): thiK (B1IUF9)
- Escherichia coli (strain K12 / DH10B): thiK (B1XA16)
- Escherichia coli (strain K12 / MC4100 / BW2952): thiK (C4ZS46)
- Escherichia coli (strain K12): thiK (P75948)
- Escherichia coli (strain SMS-3-5 / SECEC): thiK (B1LI38)
- Escherichia coli (strain UTI89 / UPEC): thiK (Q1RD48)
- Escherichia coli O127:H6 (strain E2348/69 / EPEC): thiK (B7UPC2)
- Escherichia coli O139:H28 (strain E24377A / ETEC): thiK (A7ZKL0)
- Escherichia coli O157:H7: thiK (Q8X8G6)
- Escherichia coli O157:H7 (strain EC4115 / EHEC): thiK (B5YVX5)
- Escherichia coli O17:K52:H18 (strain UMN026 / ExPEC): thiK (B7NAY4)
- Escherichia coli O1:K1 / APEC: thiK (A1AA00)
- Escherichia coli O45:K1 (strain S88 / ExPEC): thiK (B7MJ93)
- Escherichia coli O6:H1 (strain CFT073 / ATCC 700928 / UPEC): thiK (Q8FIN3)
- Escherichia coli O6:K15:H31 (strain 536 / UPEC): thiK (Q0TIW8)
- Escherichia coli O81 (strain ED1a): thiK (B7MTN6)
- Escherichia coli O9:H4 (strain HS): thiK (A7ZZ64)
- Salmonella agona (strain SL483): thiK (B5F8E6)
- Salmonella choleraesuis (strain SC-B67): thiK (Q57QE7)
- Salmonella dublin (strain CT_02021853): thiK (B5FK99)
- Salmonella enteritidis PT4 (strain P125109): thiK (B5QXC8)
- Salmonella gallinarum (strain 287/91 / NCTC 13346): thiK (B5RB94)
- Salmonella heidelberg (strain SL476): thiK (B4TFI3)
- Salmonella newport (strain SL254): thiK (B4T340)
- Salmonella paratyphi A (strain AKU_12601): thiK (B5BAG8)
- Salmonella paratyphi A (strain ATCC 9150 / SARB42): thiK (Q5PGS9)
- Salmonella paratyphi B (strain ATCC BAA-1250 / SPB7): thiK (A9N5J7)
- Salmonella paratyphi C (strain RKS4594): thiK (C0Q785)
- Salmonella schwarzengrund (strain CVM19633): thiK (B4TTH8)
- Salmonella typhi: thiK (Q8Z7I7)
- Salmonella typhimurium (strain LT2 / SGSC1412 / ATCC 700720): thiK (Q8ZQ07)
- Shigella boydii serotype 4 (strain Sb227): thiK (Q31ZG3)
- Shigella dysenteriae serotype 1 (strain Sd197): thiK (Q32EW6)
- Shigella flexneri: thiK (Q83LH9)
- Shigella flexneri serotype 5b (strain 8401): thiK (Q0T5T0)
- Shigella sonnei (strain Ss046): thiK (Q3Z311)
